PIK3R1 (phosphoinositide-3-kinase regulatory subunit 1) (part 3 of 3)
Homo sapiens, CollecTRI2

Regulator class: candidate transcription cofactor
Content: signed links from curated resources and from text mining of abstracts (ExTRI2); counts in brackets are statements of an increase or a decrease

Repressed targets, continued:
- ADAMTS4: ExTRI2; PMID 17208315
- ADIPOR2: ExTRI2; PMID 18054196
- AICDA: ExTRI2; PMID 18197815
- ANGPT2: ExTRI2 (0 up, 2 down); PMID 17030814, 16447257, 24235146
- ANXA8: ExTRI2; PMID 19376120
- APOA5: ExTRI2; PMID 15684402
- APOB: ExTRI2 (0 up, 3 down); PMID 14767876, 14514640, 17214991
- APOM: ExTRI2 (0 up, 3 down); PMID 16542871, 24508264
- APP: ExTRI2 (1 up, 2 down); PMID 22534065, 33804171, 36257211, 26092426, 24944795
- AQP9: ExTRI2 (0 up, 2 down); PMID 20378617
- ATP2A3: ExTRI2 (0 up, 2 down); PMID 15271649, 17158252
- BAK1: ExTRI2; PMID 10769035
- BAX: ExTRI2 (3 up, 7 down); PMID 23990352, 23717124, 18299320, 12865934, 24135936, 19696224, 21320517, 21669872 and 3 more
- BBC3: ExTRI2 (1 up, 1 down); PMID 32584135, 19966853
- BBS2: ExTRI2; PMID 28371235
- BCL2L11 (BCL2 like 11): ExTRI2 (1 up, 5 down); PMID 23990352, 19407828, 20501401, 23850807, 15304372, 27060196
- BCL6: ExTRI2 (1 up, 2 down); PMID 23990352, 25436971, 20501401
- BEST3 (bestrophin 3): ExTRI2; PMID 19920768
- BFAR: ExTRI2; PMID 15936620, 16699071
- BID: ExTRI2; PMID 20187936
- BRCA2: ExTRI2; PMID 24336406
- BRSK1 (BR serine/threonine kinase 1): ExTRI2; PMID 25036402
- CAMP: ExTRI2; PMID 21695648
- CASP10: ExTRI2; PMID 15166121
- CASP3: ExTRI2 (6 up, 14 down); PMID 18832759, 10206340, 18441516, 15993382, 11007772, 21303966, 12032677, 15733069 and 7 more
- CASP8: ExTRI2; PMID 21168190, 15370202
- CAT: ExTRI2 (1 up, 5 down); PMID 22040890, 17186497, 24630930, 33989758, 12032677
- CBR1: ExTRI2; PMID 23954207
- CD55: ExTRI2 (1 up, 1 down); PMID 15284224, 11528371
- CDC25A: ExTRI2; PMID 16854822, 23730206
- CDH1: ExTRI2 (1 up, 7 down); PMID 20972462, 22182447, 29731993, 30708951, 16219695, 22922215, 23554977, 30450012 and 1 more
- CDK4: ExTRI2 (2 up, 3 down); PMID 12657588, 19885597, 12939297, 14592948, 33230792, 16353249
- CDKN1B: ExTRI2 (4 up, 15 down); PMID 15100294, 11010972, 15701816, 19885597, 15572689, 11250155, 19959471, 12006525 and 20 more
- CIB1: ExTRI2; PMID 12435753
- CIDEA: ExTRI2; PMID 21636835
- CLDN1: ExTRI2 (1 up, 1 down); PMID 31533100, 31551535
- CMPK1: ExTRI2; PMID 23099802
- COPS5: ExTRI2; PMID 25036402
- CRH: ExTRI2 (0 up, 3 down); PMID 16205782, 15996564, 21273660
- CSN2: ExTRI2 (2 up, 2 down); PMID 32006013, 9419414, 34668648, 11174844
- CX3CR1: ExTRI2 (0 up, 2 down); PMID 17963723, 20102414
- CYP11A1: ExTRI2; PMID 16684834
- CYP3A4: ExTRI2 (1 up, 1 down); PMID 12419308, 33495943
- DCTN6: ExTRI2 (2 up, 11 down); PMID 14657670, 24426773, 15701816, 15572689, 19885597, 11250155, 19959471, 12438278 and 11 more
- DDC: ExTRI2; PMID 34834946
- DDIT3: ExTRI2 (1 up, 1 down); PMID 17109853, 32744782
- EGLN1: ExTRI2 (0 up, 2 down); PMID 10386996, 20574527
- EIF2AK3: ExTRI2 (1 up, 1 down); PMID 22493067, 21617941, 32744782
- EPC1: ExTRI2; PMID 9426047
- ERBB2: ExTRI2 (2 up, 2 down); PMID 33436496, 16488535, 12036925, 10567214, 34507989
- ERBB3: ExTRI2 (1 up, 3 down); PMID 9389501, 20581867, 9049301, 7929151
- EREG: ExTRI2; PMID 25212826
- ESM1: ExTRI2; PMID 25963575
- ESR2: ExTRI2; PMID 17166829
- EYA1 (EYA transcriptional coactivator and phosphatase 1): ExTRI2; PMID 24752894
- F3: ExTRI2 (3 up, 3 down); PMID 19597299, 12925953, 18322234, 11980681, 16930953, 11729102
- FASLG: ExTRI2 (1 up, 2 down); PMID 15007096, 14645153, 12464387
- FBXO32: ExTRI2 (1 up, 2 down); PMID 35704697, 20397318, 15100091, 17198936
- FGF19: ExTRI2; PMID 32639145
- FGFR2: ExTRI2; PMID 27403997
- FHIT: ExTRI2; PMID 21743838
- FOXO1: ExTRI2 (2 up, 12 down); PMID 29286125, 18226221, 17005604, 17599040, 21646544, 25157276, 25321482, 12196101 and 16 more
- FOXO3: ExTRI2 (5 up, 11 down); PMID 19911116, 26675309, 30036874, 18226221, 16397234, 11278373, 19056725, 12456669 and 12 more
- FOXP3: ExTRI2 (1 up, 1 down); PMID 20603315, 18677111, 18509048
- G6PC1: ExTRI2; PMID 19176357
- GANAB: ExTRI2; PMID 37781028
- GCG: ExTRI2 (0 up, 3 down); PMID 28881681, 15590659
- GDE1: ExTRI2; PMID 27157613
- GFAP (glial fibrillary acidic protein): ExTRI2 (1 up, 1 down); PMID 21327582, 27350769
- GJA1: ExTRI2 (1 up, 3 down); PMID 11259274, 31091496, 16958087, 16263806, 29174980
- GLRX: ExTRI2; PMID 19968960
- GSK3B: ExTRI2 (11 up, 16 down); PMID 17986027, 28628306, 17172425, 33612800, 12808104, 26093674, 23817039, 17666435 and 27 more
- HBP1: ExTRI2; PMID 30683982
- HDAC2: ExTRI2; PMID 27448447
- HIF1AN: ExTRI2; PMID 14744756
- HNRNPA1: ExTRI2; PMID 33319070
- HSPB1: ExTRI2 (1 up, 1 down); PMID 19513538, 21338617
- IGFBP1 (insulin like growth factor binding protein 1): ExTRI2 (0 up, 3 down); PMID 17032741, 22072736, 17341623
- IL12B: ExTRI2 (0 up, 4 down); PMID 16367946, 16819968, 21567173, 12847238, 23679818, 16116186
- IL23A: ExTRI2 (2 up, 1 down); PMID 16819968, 16772307, 23679818, 21718315
- IL7R: ExTRI2; PMID 24145516
- IL9: ExTRI2; PMID 19186178, 37768067
- INPP5D: ExTRI2; PMID 8723348, 21469115
- IRS1: ExTRI2 (6 up, 8 down); PMID 10092613, 22733784, 15344880, 22227580, 14673165, 11342583, 8491186, 9849961 and 9 more
- ITGB4: ExTRI2; PMID 22275185
- KCNA5: ExTRI2 (1 up, 1 down); PMID 19154427
- KCNJ2 (potassium inwardly rectifying channel subfamily J member 2): ExTRI2 (0 up, 2 down); PMID 37607233, 36945616
- LIPE: ExTRI2 (1 up, 1 down); PMID 28292967, 11334438
- LPL: ExTRI2 (1 up, 1 down); PMID 10419646, 20693566
- LRP1 (LDL receptor related protein 1): ExTRI2; PMID 17974965
- MAP2K4: ExTRI2 (0 up, 3 down); PMID 11707464, 16000309
- MAP3K5: ExTRI2 (0 up, 4 down); PMID 18054391, 34831394, 11154276
- MAPK14: ExTRI2 (2 up, 3 down); PMID 12944900, 11387313, 9553146, 10843711, 17083486, 11328375
- MET: ExTRI2 (2 up, 1 down); PMID 11238734, 7687741, 34507989
- MIR145: ExTRI2; PMID 29619741
- MIR27B: ExTRI2; PMID 26473412
- MIR99A: ExTRI2; PMID 24410957
- MITF: ExTRI2 (1 up, 2 down); PMID 21791602, 21791431, 21873430
- MNX1: ExTRI2 (1 up, 1 down); PMID 15772702, 21887250
- MST1: ExTRI2; PMID 19940129
- MT1B: ExTRI2; PMID 20189175
- MYCN: ExTRI2 (2 up, 1 down); PMID 16912192, 19111882
- NANOG: ExTRI2 (1 up, 1 down); PMID 17204467, 20661723, 35610614
- NCAM1 (neural cell adhesion molecule 1): ExTRI2; PMID 36898041
- NFKBIZ: ExTRI2; PMID 23974924
- NPNT: ExTRI2; PMID 29744297
- NPR1: ExTRI2; PMID 32152395
- NPY: ExTRI2 (1 up, 1 down); PMID 16783365, 18562618, 21914774
- NR0B2: ExTRI2; PMID 25576488
- NR2C2: ExTRI2; PMID 18388194
- OPRM1: ExTRI2; PMID 20451587
- PAG1: ExTRI2 (0 up, 2 down); PMID 21388951
- PCK2: ExTRI2 (0 up, 7 down); PMID 7797543, 9668048, 8567635, 17962341, 12959935, 9813659, 10444714
- PDCD4: ExTRI2 (0 up, 2 down); PMID 17259349, 24626527
- PDCD6: ExTRI2; PMID 26998105
- PDK2 (pyruvate dehydrogenase kinase 2): ExTRI2; PMID 15955060
- PDK4: ExTRI2; PMID 15955060
- PGF: ExTRI2 (1 up, 1 down); PMID 34381074, 20500895
- PGR: ExTRI2 (0 up, 2 down); PMID 12554765, 16467118
- PHB1: ExTRI2; PMID 19854158
- PIK3CA (phosphatidylinositol-4,5-bisphosphate 3-kinase catalytic subunit alpha): ExTRI2 (2 up, 4 down); PMID 30651929, 27049833, 7820549, 24098737, 25152245, 38043374, 9804776, 24573554 and 6 more
- PIK3CD: ExTRI2 (1 up, 1 down); PMID 27049833, 24098737, 28167755, 33221676
- PIM1: ExTRI2 (1 up, 1 down); PMID 10969180, 22282239
- PLEC: ExTRI2; PMID 22275185
- POU5F1: ExTRI2; PMID 35610614
- PPARA: ExTRI2; PMID 24242046
- PPARGC1A: ExTRI2 (0 up, 2 down); PMID 28374141, 20547753
- PPP3CA: ExTRI2; PMID 11600415
- PRR11: ExTRI2; PMID 33439746
- PTEN: ExTRI2 (6 up, 8 down); PMID 27330087, 17581634, 31240704, 30651929, 31635307, 21468554, 12743124, 26222500 and 18 more
- PTPN11: ExTRI2; PMID 11694542
- PVT1: ExTRI2; PMID 29669022
- RAB4A: ExTRI2; PMID 15377662
- RAB5A (RAB5A, member RAS oncogene family): ExTRI2 (1 up, 1 down); PMID 22168437, 30650664, 15377662, 16473619, 12640132, 29740032, 8754768
- RASA3 (RAS p21 protein activator 3): ExTRI2; PMID 32811251, 35514261
- RETN: ExTRI2 (0 up, 2 down); PMID 12437985, 12627322
- RGS4: ExTRI2 (1 up, 1 down); PMID 33067534, 19369446
- RHOB: ExTRI2 (0 up, 3 down); PMID 15169915, 18840672, 18212741
- SCARB1: ExTRI2 (1 up, 2 down); PMID 16794223, 17404186, 20156043, 32333783
- SELL: ExTRI2; PMID 18713968, 16164449
- SERPINB2: ExTRI2 (1 up, 1 down); PMID 21314733, 35092719
- SFTPA1: ExTRI2 (0 up, 4 down); PMID 12537604, 14751851
- SKI: ExTRI2; PMID 19875456
- SLC6A3: ExTRI2 (1 up, 1 down); PMID 12660249, 18510945, 17164407, 12065645
- SMPD1: ExTRI2 (1 up, 1 down); PMID 15271800, 15086520
- SMS: ExTRI2 (1 up, 1 down); PMID 15271800
- SOX2: ExTRI2 (1 up, 1 down); PMID 30403311, 35610614
- SPI1: ExTRI2 (1 up, 1 down); PMID 20190819, 25631773
- SRSF1: ExTRI2; PMID 19602482
- STMN1: ExTRI2; PMID 20657188, 35782981
- TAGLN: ExTRI2; PMID 34338296
- TAL1: ExTRI2; PMID 19406989, 15930267
- TCF3: ExTRI2; PMID 25631773
- THBS1: ExTRI2 (0 up, 3 down); PMID 14739779, 16924472, 25109329, 12676581
- TNFRSF10A: ExTRI2 (1 up, 1 down); PMID 12140294, 16023111
- TNFRSF12A (TNF receptor superfamily member 12A): ExTRI2; PMID 35140605
- TP53: ExTRI2 (9 up, 11 down); PMID 15703783, 27123999, 26168133, 18025263, 25372641, 12839945, 27157990, 19079265 and 13 more
- TRPC1: ExTRI2 (2 up, 1 down); PMID 19770190, 36990754
- TRPM4: ExTRI2; PMID 36693102
- TSC22D3: ExTRI2 (0 up, 3 down); PMID 18499442, 26384220
- TSLP: ExTRI2; PMID 26786889
- TXNIP: ExTRI2; PMID 33295913
- TYR: ExTRI2 (1 up, 3 down); PMID 10998146, 29642438, 32858952, 30417494
- UBE2I: ExTRI2; PMID 28150190
- UGCG: ExTRI2 (1 up, 1 down); PMID 15271800
- UPP1: ExTRI2; PMID 15054105
- VAV1: ExTRI2 (2 up, 2 down); PMID 9438848, 15870290, 9488489, 10544657
- VEGFC (vascular endothelial growth factor C): ExTRI2; PMID 32366257
- VTN: ExTRI2; PMID 32429996
- WDR91: ExTRI2; PMID 28928133
- WTAP: ExTRI2; PMID 19605357
- ZFYVE9: ExTRI2 (1 up, 1 down); PMID 22942286

Targets with no sign in the literature, given a positive sign by the database's default rules (127):
- ABCB6 (ATP binding cassette subfamily B member 6 (LAN blood group)): ExTRI2; PMID 23857432
- AGFG1 (ArfGAP with FG repeats 1): ExTRI2; PMID 29740032
- AKAP1 (A-kinase anchoring protein 1): ExTRI2; PMID 15782128
- ANLN (anillin, actin binding protein): ExTRI2; PMID 21343675
- ANPEP (alanyl aminopeptidase, membrane): ExTRI2; PMID 18336727
- ANXA2 (annexin A2): ExTRI2; PMID 15070701
- ANXA4 (annexin A4): ExTRI2; PMID 21440620
- APC (APC regulator of Wnt signaling pathway): ExTRI2; PMID 19525225
- AQP1 (aquaporin 1 (Colton blood group)): ExTRI2; PMID 26178576
- ARAF (A-Raf proto-oncogene, serine/threonine kinase): ExTRI2; PMID 10066754
- ARAP3 (ArfGAP with RhoGAP domain, ankyrin repeat and PH domain 3): ExTRI2; PMID 23180820, 17314030
- ARF1 (ARF GTPase 1): ExTRI2; PMID 16669702
- BACE1 (beta-secretase 1): ExTRI2; PMID 25447788, 26092426
- BACH2 (BACH transcriptional regulator 2): ExTRI2; PMID 17018862
- BIRC7 (baculoviral IAP repeat containing 7): ExTRI2; PMID 30008902
- BMI1 (BMI1 proto-oncogene, polycomb ring finger): ExTRI2; PMID 31696468
- BST2 (bone marrow stromal cell antigen 2): ExTRI2; PMID 24036213
- CA9 (carbonic anhydrase 9): ExTRI2; PMID 15833446
- CD19 (CD19 molecule): ExTRI2; PMID 7589101
- CD247 (CD247 molecule): ExTRI2; PMID 8195151
- CD28 (CD28 molecule): ExTRI2; PMID 9820515, 9417079, 12538664, 24412596
- CDK7 (cyclin dependent kinase 7): ExTRI2; PMID 22021906
- CHEK2 (checkpoint kinase 2): ExTRI2; PMID 16152627
- CHRNE (cholinergic receptor nicotinic epsilon subunit): ExTRI2; PMID 8707830
- CNGA3 (cyclic nucleotide gated channel subunit alpha 3): ExTRI2; PMID 17018579
- CNGB3 (cyclic nucleotide gated channel subunit beta 3): ExTRI2; PMID 17018579
- CPT1A (carnitine palmitoyltransferase 1A): ExTRI2; PMID 17030509
- CSF1R (colony stimulating factor 1 receptor): ExTRI2; PMID 1314163
- CSTF2 (cleavage stimulation factor subunit 2): ExTRI2; PMID 35412944
- CUX1 (cut like homeobox 1): ExTRI2; PMID 20442202
- CXCL1 (C-X-C motif chemokine ligand 1): ExTRI2; PMID 20702723
- CYP51A1 (cytochrome P450 family 51 subfamily A member 1): ExTRI2; PMID 28938463
- DAPK1 (death associated protein kinase 1): ExTRI2; PMID 21168190
- DAPP1 (dual adaptor of phosphotyrosine and 3-phosphoinositides 1): ExTRI2; PMID 10770799
- DHFR (dihydrofolate reductase): ExTRI2; PMID 15782128
- DLL4 (delta like canonical Notch ligand 4): ExTRI2; PMID 28695891
- DNMT3B (DNA methyltransferase 3 beta): ExTRI2; PMID 20506537
- E2F1 (E2F transcription factor 1): ExTRI2; PMID 17483325
- ERRFI1 (ERBB receptor feedback inhibitor 1): ExTRI2; PMID 15358516
- ETV5 (ETS variant transcription factor 5): ExTRI2; PMID 17574550
- EZH2 (enhancer of zeste 2 polycomb repressive complex 2 subunit): ExTRI2; PMID 31340157
- FABP4 (fatty acid binding protein 4): ExTRI2; PMID 31237701
- FGF10 (fibroblast growth factor 10): ExTRI2; PMID 28348107
- FGF21 (fibroblast growth factor 21): ExTRI2; PMID 28965199
- FGF3 (fibroblast growth factor 3): ExTRI2; PMID 37236343
- FLT3 (fms related receptor tyrosine kinase 3): ExTRI2; PMID 8702727
- FOXA2 (forkhead box A2): ExTRI2; PMID 20357092
- FOXO4 (forkhead box O4): ExTRI2; PMID 12391153
- G3BP1 (G3BP stress granule assembly factor 1): ExTRI2; PMID 15782128
- GAB2 (GRB2 associated binding protein 2): ExTRI2; PMID 21930791
- GALP (galanin like peptide): ExTRI2; PMID 24796383
- GP6 (glycoprotein VI platelet): ExTRI2; PMID 9852111
- GRIK2 (glutamate ionotropic receptor kainate type subunit 2): ExTRI2; PMID 26500492
- GRN (granulin precursor): ExTRI2; PMID 22665040
- GSK3A (glycogen synthase kinase 3 alpha): ExTRI2; PMID 19911376
- H19 (H19 imprinted maternally expressed transcript): ExTRI2; PMID 12937131
- HRK (harakiri, BCL2 interacting protein): ExTRI2; PMID 11331593
- HSPA9 (heat shock protein family A (Hsp70) member 9): ExTRI2; PMID 21440620
- IFNAR1 (interferon alpha and beta receptor subunit 1): ExTRI2; PMID 9162009
- IFNG (interferon gamma): ExTRI2; PMID 16002684
- INHA (inhibin subunit alpha): ExTRI2; PMID 16423880
- INPPL1 (inositol polyphosphate phosphatase like 1): ExTRI2; PMID 24943349, 10610720
- KCNJ1 (potassium inwardly rectifying channel subfamily J member 1): ExTRI2; PMID 21355052
- KLF6 (KLF transcription factor 6): ExTRI2; PMID 18471523
- LAMC1 (laminin subunit gamma 1): ExTRI2; PMID 36799263
- MAP2 (microtubule associated protein 2): ExTRI2; PMID 29393372
- MAP2K2 (mitogen-activated protein kinase kinase 2): ExTRI2; PMID 8702863
- MAP2K6 (mitogen-activated protein kinase kinase 6): ExTRI2; PMID 15082758
- MEIS1 (Meis homeobox 1): ExTRI2; PMID 15254242
- NGB (neuroglobin): ExTRI2; PMID 29219195
- NOTCH2 (notch receptor 2): ExTRI2; PMID 20643108
- NOTCH4 (notch receptor 4): ExTRI2; PMID 20643108
- NR4A1 (nuclear receptor subfamily 4 group A member 1): ExTRI2; PMID 12376465
- NR4A2 (nuclear receptor subfamily 4 group A member 2): ExTRI2; PMID 19246938
- NTRK2 (neurotrophic receptor tyrosine kinase 2): ExTRI2; PMID 10777780
- OLIG1 (oligodendrocyte transcription factor 1): ExTRI2; PMID 15341518
- PCK1 (phosphoenolpyruvate carboxykinase 1): ExTRI2; PMID 31237701
- PCYT1B (phosphate cytidylyltransferase 1B, choline): ExTRI2; PMID 21440620
- PDGFRA (platelet derived growth factor receptor alpha): ExTRI2; PMID 16186508
- PDGFRB (platelet derived growth factor receptor beta): ExTRI2; PMID 1375321
- PDPN (podoplanin): ExTRI2; PMID 26722465
- PGK1 (phosphoglycerate kinase 1): ExTRI2; PMID 21440620
- PGP (phosphoglycolate phosphatase): ExTRI2; PMID 24454800
- PIK3C2B (phosphatidylinositol-4-phosphate 3-kinase catalytic subunit type 2 beta): ExTRI2; PMID 26785691
- PLAGL1 (PLAG1 like zinc finger 1): ExTRI2; PMID 16452215
- PLAT (plasminogen activator, tissue type): ExTRI2; PMID 16410064
- PLEK2 (pleckstrin 2): ExTRI2; PMID 17658464
- PLEKHA1 (pleckstrin homology domain containing A1): ExTRI2; PMID 12101241
- PLEKHA2 (pleckstrin homology domain containing A2): ExTRI2; PMID 12101241
- PLIN1 (perilipin 1): ExTRI2; PMID 21344489
- PLIN2 (perilipin 2): ExTRI2; PMID 21344489
- PPP2R5C (protein phosphatase 2 regulatory subunit B'gamma): ExTRI2; PMID 36799263
- PREX2 (phosphatidylinositol-3,4,5-trisphosphate dependent Rac exchange factor 2): ExTRI2; PMID 15304342
- PSMA6 (proteasome 20S subunit alpha 6): ExTRI2; PMID 21440620
- PTGES (prostaglandin E synthase): ExTRI2; PMID 19556419
- PTPRR (protein tyrosine phosphatase receptor type R): ExTRI2; PMID 31766427
- RACK1 (receptor for activated C kinase 1): ExTRI2; PMID 21440620
- RAN (RAN, member RAS oncogene family): ExTRI2; PMID 36834476
- RASA2 (RAS p21 protein activator 2): ExTRI2; PMID 9606988
- RCC1 (regulator of chromosome condensation 1): ExTRI2; PMID 15782128
- RDX (radixin): ExTRI2; PMID 30008902
- RNASE7 (ribonuclease A family member 7): ExTRI2; PMID 27401534
- RPS6 (ribosomal protein S6): ExTRI2; PMID 36115922, 15384077
- RPS6KA1 (ribosomal protein S6 kinase A1): ExTRI2; PMID 11108839
- RUNX2 (RUNX family transcription factor 2): ExTRI2; PMID 15304489
- S100A4 (S100 calcium binding protein A4): ExTRI2; PMID 12517790
- SLC16A3 (solute carrier family 16 member 3): ExTRI2; PMID 34172808
- SLC22A1 (solute carrier family 22 member 1): ExTRI2; PMID 24233562
- SLC9A5 (solute carrier family 9 member A5): ExTRI2; PMID 12205089
- SNRPN (small nuclear ribonucleoprotein polypeptide N): ExTRI2; PMID 25749005
- SOX9 (SRY-box transcription factor 9): ExTRI2; PMID 35976093
- STAT4 (signal transducer and activator of transcription 4): ExTRI2; PMID 10820390
- STK11 (serine/threonine kinase 11): ExTRI2; PMID 30509565
- SV2A (synaptic vesicle glycoprotein 2A): ExTRI2; PMID 34277597
- SWAP70 (switching B cell complex subunit SWAP70): ExTRI2; PMID 18236401
- TEC (tec protein tyrosine kinase): ExTRI2; PMID 9820515
- TFAP4 (transcription factor AP-4): ExTRI2; PMID 28981098
- TIMP3 (TIMP metallopeptidase inhibitor 3): ExTRI2; PMID 17376651
- TLR2 (toll like receptor 2): ExTRI2; PMID 11101877
- TNFRSF1A (TNF receptor superfamily member 1A): ExTRI2; PMID 15115707
- TP73 (tumor protein p73): ExTRI2; PMID 18239687
- TRPC5 (transient receptor potential cation channel subfamily C member 5): ExTRI2; PMID 17217053
- TSKU (tsukushi, small leucine rich proteoglycan): ExTRI2; PMID 9820515
- TTN (titin): ExTRI2; PMID 19639676
- TXK (TXK tyrosine kinase): ExTRI2; PMID 9820515
- WNK1 (WNK lysine deficient protein kinase 1): ExTRI2; PMID 14611643
- YWHAG (tyrosine 3-monooxygenase/tryptophan 5-monooxygenase activation protein gamma): ExTRI2; PMID 28745316
